Natural IgM in immune equilibrium and harnessing their therapeutic potential
Natural IgM in immune equilibrium and harnessing their therapeutic potential. Srini V. Kaveri, et al. J Immunol. ;188(3):939-945. PMC3266110, F1

nIgM can maintain immune equilibrium through regulating the tissue homeostasis and by acting as a first line of defense against invading microbes and shaping the subsequent immune response. The role of nIgM in tissue homeostasis implicates activation of compliment pathways and helps to prevent inflammation, autoimmunity and malignancy. These functions include recognition of apoptotic cell membranes and promoting the clearance of apoptotic cells by phagocytic cells such as DC and MΘ, clearance of altered or malignant cells or misfolded proteins, and regulation of the disease-associated IgG and B cell clones. Further, nIgM can confer protection against invading pathogens through direct neutralization of pathogens, activation of classical complement pathways, opsonization of pathogens and phagocytosis by DC and MΘ, and transportation of antigens to lymphoid organs for initiating the immune responses by innate immune cells. In addition, nIgM can also regulate the immune response to pathogens by influencing the T cell polarization and B cell class-switch.DC, dendritic cell; MΘ, macrophage; C1Q, complement C1Q (classical complement pathway); MBL, mannose binding lectin (lectin complement pathway); B, B cell; T, T cell. Further, recent reports have also highlighted the potential roles of nIgM in tissue homeostasis via multiple ways such as
